Pathway figure: Main pathway targeted using siRNA delivery systems in oral cancer.Notes: Examples of siRNA therapeutics alter multiple hallmarks applied for oral cancer
Paper: RNA interference: new mechanistic and biochemical insights with application in oral cancer therapy. Smaranda Buduru, et al. Int J Nanomedicine. 2018;13:3397-3409. PMC5997132, F4
Possible Homo sapiens genes, matched automatically to the figure's text: HAS2, CTSB, FRMD4A, CXCR4, CIP2A, SOX4, ANGPTL4, CD47, BAG3

Caption: The main pathway targeted using siRNA delivery systems in oral cancer.Notes: Examples of siRNA therapeutics alter multiple hallmarks applied for oral cancer. Cell growth and proliferation are impaired by siRNA for Pa28α, Sox4, or Angptl4. Local inflammation is reduced by IL-8. Invasion and metastasis are decreased by siRNA for Sox4, Ang2, Angptl4, Wnt, Ctsb, Slug, Ck14, Has2, Versican, Frmd4A, Cxcr4, and Cip2A. Angiogenesis is inhibited by siRNA targeting VEGF, Angptl4, and Ang2. MDR is inhibited by siRNA for Mdr1 and Mdr2. Phagocytosis is stimulated by siRNA for Cd47. Tumor growth is reduced in the presence of siRNA for Cip2A and Frmd4A. The heat-shock response is decreased by siRNA for Bag3.Abbreviations: IL-8, interleukin-8; MDR, multidrug resistance; siRNA, small interfering RNA; VEGF, vascular endothelial growth factor.
